# (2E,6E)-farnesyl-diphosphate diphosphate-lyase (cyclizing, cubebol-forming)
KEGG reaction R09891

Equation:
trans,trans-Farnesyl diphosphate + H2O <=> Cubebol + Diphosphate

Compounds:
H2O (C00001, H2O)
Diphosphate (C00013, H4P2O7)
trans,trans-Farnesyl diphosphate (C00448, C15H28O7P2)
Cubebol (C20172, C15H26O)

Substrate-product pairs:
trans,trans-Farnesyl diphosphate / Cubebol (RC02700)

Enzymes:
cubebol synthase (EC 4.2.3.91)

Cross-references:
RHEA: 31826
